Pathway: IMP biosynthesis via de novo pathway
Organism: Streptococcus pneumoniae (strain Taiwan19F-14)

Class: Purine metabolism

Sub-pathway: 5-amino-1-(5-phospho-D-ribosyl)imidazole from N(2)-formyl-N(1)-(5-phospho-D-ribosyl)glycinamide
Step 2 of 2: Phosphoribosylformylglycinamidine cyclo-ligase, gene purM (SPT_0086), UniProt C1CNS6, EC 6.3.3.1
  2-formamido-N(1)-(5-O-phospho-beta-D-ribosyl)acetamidine + ATP = 5-amino-1-(5-phospho-beta-D-ribosyl)imidazole + ADP + phosphate + H(+) [RHEA:23032]
  Location: Cytoplasm
  Evidence for the pathway: by sequence model

Sub-pathway: 5-amino-1-(5-phospho-D-ribosyl)imidazole-4-carboxamide from 5-amino-1-(5-phospho-D-ribosyl)imidazole-4-carboxylate
Step 1 of 2: Phosphoribosylaminoimidazole-succinocarboxamide synthase, gene purC (SPT_0082), UniProt C1CNS2, EC 6.3.2.6
  5-amino-1-(5-phospho-D-ribosyl)imidazole-4-carboxylate + L-aspartate + ATP = (2S)-2-[5-amino-1-(5-phospho-beta-D-ribosyl)imidazole-4-carboxamido]succinate + ADP + phosphate + 2 H(+) [RHEA:22628]
  Evidence for the pathway: by sequence model

Sub-pathway: 5-formamido-1-(5-phospho-D-ribosyl)imidazole-4-carboxamide from 5-amino-1-(5-phospho-D-ribosyl)imidazole-4-carboxamide (10-formyl THF route)
Step 1 of 1: Bifunctional purine biosynthesis protein PurH, gene purH (SPT_0089), UniProt C1CNS9, EC 2.1.2.3, 3.5.4.10
  (6R)-10-formyltetrahydrofolate + 5-amino-1-(5-phospho-beta-D-ribosyl)imidazole-4-carboxamide = 5-formamido-1-(5-phospho-D-ribosyl)imidazole-4-carboxamide + (6S)-5,6,7,8-tetrahydrofolate [RHEA:22192]
  IMP + H2O = 5-formamido-1-(5-phospho-D-ribosyl)imidazole-4-carboxamide [RHEA:18445]
  Evidence for the pathway: by sequence model

Sub-pathway: IMP from 5-formamido-1-(5-phospho-D-ribosyl)imidazole-4-carboxamide
Step 1 of 1: Bifunctional purine biosynthesis protein PurH, gene purH (SPT_0089), UniProt C1CNS9, EC 2.1.2.3, 3.5.4.10
  (6R)-10-formyltetrahydrofolate + 5-amino-1-(5-phospho-beta-D-ribosyl)imidazole-4-carboxamide = 5-formamido-1-(5-phospho-D-ribosyl)imidazole-4-carboxamide + (6S)-5,6,7,8-tetrahydrofolate [RHEA:22192]
  IMP + H2O = 5-formamido-1-(5-phospho-D-ribosyl)imidazole-4-carboxamide [RHEA:18445]
  Evidence for the pathway: by sequence model
